Peptidoglycan Biosynthesis experimental (SEED subsystem)

Functional roles, each with the reactions it catalyses.

Glutamine synthetase type I (EC 6.3.1.2)
  rxn00187: ATP + NH3 + L-Glutamate <=> ADP + Phosphate + L-Glutamine + H+
  rxn03406: ATP + NH3 + Undecaprenyl-diphospho-N-acetylmuramoyl-(N-acetylglucosamine)-L-alanyl-D-glutamyl-L-lysyl-D-alanyl-D-alanine <=> ADP + Phosphate + H+ + Undecaprenyl-diphospho-N-acetylmuramoyl-(N-acetylglucosamine)-L-alanyl-D-glutaminyl-L-lysyl-D-alanyl-D-alanine
  rxn03407: ATP + NH3 + Undecaprenyl-diphospho-N-acetylmuramoyl-(N-acetylglucosamine)-L-alanyl-gamma-D-glutamyl-L-lysyl-D-alanyl-D-alanine <=> ADP + Phosphate + H+ + Undecaprenyl-diphospho-N-acetylmuramoyl-(N-acetylglucosamine)-L-alanyl-D-isoglutaminyl-L-lysyl-D-alanyl-D-alanine
  rxn03409: ATP + NH3 + Undecaprenyl-diphospho-N-acetylmuramoyl--N-acetylglucosamine-L-ala-D-glu-meso-2-6-diaminopimeloyl-D-ala-D-ala <=> ADP + Phosphate + H+ + Undecaprenyl-diphospho-N-acetylmuramoyl-(N-acetylglucosamine)-L-alanyl-D-glutaminyl-meso-2,6-diaminopimeloyl-D-alanyl-D-alanine
Glutamine synthetase type II, eukaryotic (EC 6.3.1.2)
  rxn00187: ATP + NH3 + L-Glutamate <=> ADP + Phosphate + L-Glutamine + H+
Glutamine synthetase type III, GlnN (EC 6.3.1.2)
  rxn00187: ATP + NH3 + L-Glutamate <=> ADP + Phosphate + L-Glutamine + H+
Glutamine synthetase, clostridia type (EC 6.3.1.2)
  rxn00187: ATP + NH3 + L-Glutamate <=> ADP + Phosphate + L-Glutamine + H+
Putative glutamine synthetase, Rickettsiales type (EC 6.3.1.2)
  rxn00187: ATP + NH3 + L-Glutamate <=> ADP + Phosphate + L-Glutamine + H+
Glutamate racemase (EC 5.1.1.3)
  rxn00193: L-Glutamate <=> D-Glutamate
UDP-N-acetylmuramoylalanine--D-glutamate ligase (EC 6.3.2.9)
  rxn02008: ATP + D-Glutamate + UDP-N-acetylmuramoyl-L-alanine <=> ADP + Phosphate + H+ + UDP-N-acetylmuramoyl-L-alanyl-D-glutamate
UDP-N-acetylmuramoylalanyl-D-glutamate--2,6-diaminopimelate ligase (EC 6.3.2.13)
  rxn02011: ATP + meso-2,6-Diaminopimelate + UDP-N-acetylmuramoyl-L-alanyl-D-glutamate <=> ADP + Phosphate + H+ + UDP-N-acetylmuramoyl-L-alanyl-D-gamma-glutamyl-meso-2-6-diaminopimelate
N-acetylglucosamine-1-phosphate uridyltransferase (EC 2.7.7.23)
  rxn00293: UTP + H+ + N-Acetyl-D-glucosamine1-phosphate <=> PPi + UDP-N-acetylglucosamine
  rxn03638: Acetyl-CoA + D-Glucosamine1-phosphate <=> CoA + H+ + N-Acetyl-D-glucosamine1-phosphate
N-acetylglucosamine-1-phosphate uridyltransferase eukaryotic (EC 2.7.7.23)
  rxn00293: UTP + H+ + N-Acetyl-D-glucosamine1-phosphate <=> PPi + UDP-N-acetylglucosamine
UDP-N-acetylglucosamine 1-carboxyvinyltransferase (EC 2.5.1.7)
  rxn00461: UDP-N-acetylglucosamine + Phosphoenolpyruvate <=> Phosphate + UDP-N-acetylglucosamine enolpyruvate
UDP-N-acetylenolpyruvoylglucosamine reductase (EC 1.1.1.158)
  rxn02285: NADPH + H+ + UDP-N-acetylglucosamine enolpyruvate => NADP + UDP-MurNAc
UDP-N-acetylmuramate--alanine ligase (EC 6.3.2.8)
  rxn02286: ATP + L-Alanine + UDP-MurNAc <=> ADP + Phosphate + H+ + UDP-N-acetylmuramoyl-L-alanine
Phospho-N-acetylmuramoyl-pentapeptide-transferase (EC 2.7.8.13)
  rxn03903: Undecaprenylphosphate + UDPMurAc(oyl-L-Ala-D-gamma-Glu-L-Lys-D-Ala-D-Ala) <=> UMP + MurAc(oyl-L-Ala-D-gamma-Glu-L-Lys-D-Ala-D-Ala)-diphospho- undecaprenol
  rxn03904: Undecaprenylphosphate + UDP-N-acetylmuramoyl-L-alanyl-D-glutamyl-6-carboxy-L-lysyl-D-alanyl- D-alanine <=> UMP + Undecaprenyl-diphospho-N-acetylmuramoyl-L-alanyl-D-glutamyl-meso-2-6-diaminopimeloyl-D-alanyl-D-alanine
UDP-N-acetylglucosamine--N-acetylmuramyl-(pentapeptide) pyrophosphoryl-undecaprenol N-acetylglucosamine transferase (EC 2.4.1.227)
  rxn03408: UDP-N-acetylglucosamine + Undecaprenyl-diphospho-N-acetylmuramoyl-L-alanyl-D-glutamyl-meso-2-6-diaminopimeloyl-D-alanyl-D-alanine <=> UDP + H+ + Undecaprenyl-diphospho-N-acetylmuramoyl--N-acetylglucosamine-L-ala-D-glu-meso-2-6-diaminopimeloyl-D-ala-D-ala
  rxn03933: UDP-N-acetylglucosamine + MurAc(oyl-L-Ala-D-gamma-Glu-L-Lys-D-Ala-D-Ala)-diphospho- undecaprenol <=> UDP + H+ + Undecaprenyl-diphospho-N-acetylmuramoyl-(N-acetylglucosamine)-L-alanyl-gamma-D-glutamyl-L-lysyl-D-alanyl-D-alanine
Multimodular transpeptidase-transglycosylase (EC 2.4.1.129) (EC 3.4.-.-)
  rxn10199: Undecaprenyl-diphospho-N-acetylmuramoyl--N-acetylglucosamine-L-ala-D-glu-meso-2-6-diaminopimeloyl-D-ala-D-ala + Peptidoglycan polymer (n-1 subunits) <=> H+ + Bactoprenyl diphosphate + Peptidoglycan polymer (n subunits)

Class: Experimental Subsystems